Reaction: 1D-myo-inositol 1,4,5,6-tetrakisphosphate (MNXM1102088) + H(+) (MNXM1) + ADP (MNXM40333) = 1D-myo-inositol 1,4,5-trisphosphate (MNXM1103971) + ATP (MNXM3)
Mass and charge balanced.
Compounds:
- 1D-myo-inositol 1,4,5,6-tetrakisphosphate (MNXM1102088; chebi:57627), C6H8O18P4, charge -8, SMILES O=P([O-])([O-])O[C@@H]1[C@@H](OP(=O)([O-])[O-])[C@H](OP(=O)([O-])[O-])[C@@H](O)[C@@H](O)[C@H]1OP(=O)([O-])[O-]
- H(+) (MNXM1; mnx:PROTON), H, charge 1, SMILES [H+]
- ADP (MNXM40333; chebi:456216), C10H12N5O10P2, charge -3, SMILES NC1=NC=NC2=C1N=CN2[C@@H]1O[C@H](COP(=O)([O-])OP(=O)([O-])[O-])[C@@H](O)[C@H]1O
- 1D-myo-inositol 1,4,5-trisphosphate (MNXM1103971; chebi:203600), C6H9O15P3, charge -6, SMILES O=P([O-])([O-])O[C@@H]1[C@H](O)[C@H](O)[C@@H](OP(=O)([O-])[O-])[C@H](OP(=O)([O-])[O-])[C@H]1O
- ATP (MNXM3; chebi:30616), C10H12N5O13P3, charge -4, SMILES NC1=NC=NC2=C1N=CN2[C@@H]1O[C@H](COP(=O)([O-])OP(=O)([O-])OP(=O)([O-])[O-])[C@@H](O)[C@H]1O

The same reaction in each source database:
- BiGG: ADP C10H12N5O10P2 + H+ + 1D myo Inositol 1 4 5 6 tetrakisphosphate C6H8O18P4 = ATP C10H12N5O13P3 + 1D myo Inositol 1 4 5 trisphosphate C6H9O15P3
- KEGG: ATP + D-myo-Inositol 1,4,5-trisphosphate <=> ADP + 1D-myo-Inositol 1,4,5,6-tetrakisphosphate
- MetaCyc: D-myo-inositol (1,4,5)-trisphosphate + ATP => H+ + D-myo-inositol (1,4,5,6)-tetrakisphosphate + ADP
- Rhea: 1D-myo-inositol 1,4,5-trisphosphate + ATP = 1D-myo-inositol 1,4,5,6-tetrakisphosphate + ADP + H(+)
- SABIO-RK: ATP + D-myo-Inositol 1,4,5-trisphosphate = ADP + 1D-myo-Inositol 1,4,5,6-tetrakisphosphate
- ModelSEED: ATP + Ins(1,4,5)P3 = ADP + H+ + Inositol 1,4,5,6-tetrakisphosphate
- VMH: ATP + 1D-myo-inositol 1,4,5-trisphosphate(6-) => h + ADP + 1D-myo-inositol 1,4,5,6-tetrakisphosphate(8-)

Names: ATP:1D-myo-inositol-1,4,5-trisphosphate 6-phosphotransferase; Inositol 1 4 5 triphosphate 6 kinase nucleus; ArgRIII; AtIpk2alpha; AtIpk2beta; IP3/IP4 6-/3-kinase; IP3/IP4 dual-specificity 6-/3-kinase; IpK2; IpmK; R05800; inositol polyphosphate 6-/3-/5-kinase; inositol-1,4,5-triphosphate 6-kinase; inositol-polyphosphate multikinase; inositol-1,4,5-triphosphate 6-kinase, nucleus; MI145P6Kn
EC numbers: 2.7.1.151 (inositol-polyphosphate multikinase)
Source identifiers: BiGG AMITP, BiGG MI145P6Kn, KEGG R05800, MetaCyc 2.7.1.151-RXN, Rhea 17717, SABIO-RK 5391, ModelSEED rxn04040, ModelSEED rxn30409, VMH HMR_6573, VMH MI145P6Kn
MetaNetX MNXR190668
